One lipid class (a kind of Ganglioside), from SwissLipids.
SMILES: O[C@H](*)[C@H](CO[*])NC(*)=O

The entry described above is Ganglioside GM3.